SynGO synapse annotation of ARHGAP39
Organism: Homo sapiens
Type: Gene Ontology causal activity model
Rationale: Fig.3: "CNK2 is Required for Dendritic Spine Morphogenesis" - "These defects appeared to be due to the specific loss in Vilse binding in that a similar increase in dendritic protrusions was observed in neurons overexpressing either GFP-VBR-CNK2 or GFP-WW-Vilse to disrupt the CNK2/Vilse interaction (Figure 3D,E). Overexpression of Vilse also had an effect on spine formation, with neurons expressing GFP-Vilse having smooth dendritc shafts and few if any spines or dendrites (Figure 3D,E), a phenotye similar to that reported for neurons expressing RacN17 [23]. ". Experimental description: - "Transfected E18 rat hippocampal neurons and ..." - Overexpressed Arhgap39; Vilse is of human species: "A human Vilse cDNA clone was obtained from Kazusa DNA Research Institute..."
Gene products: ARHGAP39

Annotated activities:
1. activity of ARHGAP39 [cell-based assay, confocal microscopy, over expression analysis: PMID 24656827]
   part of: postsynapse organization (occurs in glutamatergic synapse (part of hippocampal formation)) [PMID 24656827]